PRS5 (SGD:S000005422)
GO-CAM causal activity model. Organism: Saccharomyces cerevisiae S288C.

Annotated activities:
- PRS5 acts in 5-phosphoribose 1-diphosphate biosynthetic process [PMID 10212224]
- PRS5 has ribose phosphate diphosphokinase activity [PMID 15280369]
Other statements:
- PRS5 (located in cytoplasm) [PMID 14562095]
- PRS5 (part of ribose phosphate diphosphokinase complex) [PMID 15280369]